Automatic matches of the figure's words to Homo sapiens gene names (unchecked): LRP6, LRP5, APC, GSK3B, CTNNB1

Caption: The mechanism of the inhibitory role of Wnt/β-catenin pathway in preadipocytes during adipogenesis. (Left) When in preadipocytes the canonical Wnt pathway is turned on by autocrine Wnt10b, this leads to nuclear localization of β-catenin in the nucleus, where it can bind with LEF/TCF. This transcription factor complex starts the expression of Axin2 and other genes related to stem cell maintenance and proliferation. Axin2 binds with GSK3β in the cytoplasm, thereby preventing migration into the nucleus. In this state, inactive C/EBPβ prevents the expression of transcription factors C/EBPα and PPARγ. Additionally, Snail inhibits the expression of C/EBPα. (Right) If the Wnt pathway is turned off this results in the start of terminal differentiation into mature adipocytes. Immediately preceding Wnt inactivation in preadipocytes, destruction of β-catenin in the cytoplasm by the destruction complex results in an absence of nuclear β-catenin. Without Axin2, GSK3β localizes into the nucleus where it phosphorylates Snail and C/EBPβ. Phosphorylation of Snail is accompanied by its degradation while phosphorylation of C/EBPβ renders its activation. These events start the expression of PPARγ C/EBPα, both crucial for initiating the final stage of adipogenesis. Changes in gene expression and epigenetic regulators prevent the production and secretion of endogenous Wnt ligands. Moreover, PPARγ starts the expression of Axin2, a Wnt signaling inhibiter.
Paper: Running Against the Wnt: How Wnt/β-Catenin Suppresses Adipogenesis. Twan J. J. de Winter, et al. Front Cell Dev Biol. 2021;9:627429. PMC7900430, F2
Pathway figure: Mechanism of the inhibitory role of Wnt/Beta-catenin pathway in preadipocytes during adipogenesis
